Amino acid metabolism in osteoporosis: Effects on the bone microenvironment and treatment strategies (Review)
Role of amino acid metabolism in osteoporosis: Effects on the bone microenvironment and treatment strategies (Review). Chang Zhou, et al. Mol Med Rep. 2025 Aug;32(2). PMC12134845, F2

Glutamine not only promotes the proliferation and osteogenic differentiation of BMSCs via mTOR/S6 and MAPK pathways, but also improves the inflammatory microenvironment by inhibiting pro-inflammatory factors such as IL-1β or IL-6 and enhancing anti-inflammatory factors such as IL-10 or TGF-β; metabolites such as kynurenine inhibit bone formation by promoting adipogenesis and apoptosis of BMSCs, while AA metabolism disorders break the dynamic balance of osteogenesis and osteoclasts via multiple pathways such as inflammation, oxidative stress and energy imbalance, leading to bone loss. AhR, aryl Hydrocarbon Receptor; BMSC, Bone Marrow Mesenchymal Stem Cell; CDKs, cyclin-Dependent Kinases; CXCL12, C-X-C Motif Chemokine Ligand 12; GLS, Glutaminase; GDH, Glutamate Dehydrogenase; αKG, Alpha-Ketoglutarate; Hdac3, Histone Deacetylase 3; IDO, Indoleamine 2,3-Dioxygenase; Kyn, Kynurenine; miR-29b-1-5p, microRNA-29b-1-5p; TCA, Tricarboxylic Acid Cycle

Candidate Homo sapiens genes, from OCR of the figure and alias matching: GLS, MTOR, IL10, STAT3, AHR, CXCL12, HDAC3
